6-O-Methylnorlaudanosoline (cpd03095) in ModelSEED biochemistry

formula C17H20NO4, charge 1, mass 301.0; SMILES COc1cc2c(cc1O)C(Cc1ccc(O)c(O)c1)[NH2+]CC2; InChIKey RHMGJTZOFARRHB-UHFFFAOYSA-O

Synonyms: (S)-6-O-methylnorlaudanosoline; 1-(3,4-dihydroxybenzyl)-7-hydroxy-6-methoxy-1,2,3,4-tetrahydroisoquinolinium; 4-[(7-hydroxy-6-methoxy-1,2,3,4-tetrahydroisoquinol-1-yl)methyl] benzene-1,2-diol; 6-O-methylnorlaudanosolinium cation

KEGG C05203; MetaCyc 6-O-METHYLNORLAUDANOSOLINE, CPD-21765; ChEBI 57578

Formed in:
- S-Adenosyl-L-methionine + Norlaudanosoline <=> S-Adenosyl-homocysteine + H+ + 6-O-Methylnorlaudanosoline (rxn03228, EC 2.1.1.128)
- Coclaurine + an unknown oxygen source <=> 6-O-Methylnorlaudanosoline (rxn40788)
- S-Adenosyl-L-methionine + (S)-Norlaudanosoline <=> S-Adenosyl-homocysteine + H+ + 6-O-Methylnorlaudanosoline (rxn45306)
- O2 + Coclaurine + Reduced flavin <=> H2O + H+ + 6-O-Methylnorlaudanosoline + Flavin (rxn60168)
Consumed in:
- S-Adenosyl-L-methionine + 6-O-Methylnorlaudanosoline <=> S-Adenosyl-homocysteine + H+ + Nororientaline (rxn03227, EC 2.1.1.121)
- S-Adenosyl-L-methionine + 6-O-Methylnorlaudanosoline <=> S-Adenosyl-homocysteine + H+ + (S)-Nororientaline (rxn48459, EC 2.1.1.121)